SUSD6 (Homo sapiens): relations recorded in Comparative Toxicogenomics Database
Gene-to-gene relations here were derived automatically, often by joining two papers through a shared chemical. They need not mean that one gene acts on the other.

SUSD6 has its expression controlled by NOG [PMID 27188386].
SUSD6 is affected by Aflatoxin B2 alpha [PMID 30157460]; aflatoxin B1 [PMID 21641981, 30157460]; all-trans-retinoic acid [PMID 33167477]; benzo[a]pyrene [PMID 21632981, 22316170, 27901495]; biochanin A [PMID 12111696]; cisplatin [PMID 27392435]; crocidolite asbestos [PMID 24160326]; cyclosporin A [PMID 25562108]; dorsomorphin [PMID 27188386]; doxorubicin [PMID 29803840]; hydrogen peroxide [PMID 20044591]; leflunomide [PMID 28988120]; menadione [PMID 20044591]; ozone [PMID 35430440]; paracetamol [PMID 22230336, 29067470, 33387578]; silicon dioxide [PMID 25895662]; tert-butyl hydroperoxide [PMID 15336504]; testosterone [PMID 33359661]; trichostatin A [PMID 24935251, 26272509, 27188386]; urethane [PMID 28818685]; valproic acid [PMID 25979313, 28001369]; vorinostat [PMID 26272509, 27188386].